A lipid-related gene of Arabidopsis thaliana (LIPID MAPS Proteome Database).

GO function: diacylglycerol O-acyltransferase activity (IEA)
GO process: glycerolipid biosynthetic process (IEA)
Domains: O-acyltransferase, WSD1, C-terminal; O-acyltransferase, WSD1, N-terminal

The entry described above is AT3G49200, O-acyltransferase (WSD1-like) family protein (Arabidopsis thaliana).